Organism: Homo sapiens
Source: HGNC, functional category of intercellular communication
Parent category: receptor regulator

Members (6):
- GPC1, GPC2, GPC3, GPC4, GPC5, GPC6

Category: glypican